Automatic matches of the figure's words to Mus musculus gene names (unchecked): Mt2, Mt1, Ltp, Map2

Caption: A schematic representation of CaMKII participation in the mechanism underlying the antidepressant-like effects of ketamine/melatonin. Melatonin (MEL) activates MT1 and MT2 receptors, leading to the production of inositol triphosphate (IP3) and diacylglycerol (DAG). These molecules, in turn, increase intracellular Ca2+ concentrations and activate protein kinase C (PKC), respectively. Ca2+ binds to calmodulin (CaM), activating it. PKC phosphorylates CaM, enabling its translocation to other subcellular compartments to interact with target proteins. One such target is calmodulin kinase II (CaMKII). CaM binds to CaMKII and activates it, inducing autophosphorylation. Activated CaMKII phosphorylates proteins such as MAPs or associates with actin to enhance dendrite growth and neuroplasticity. Melatonin (MEL) also induces CaMKII translocation to the nucleus, where CaMKII expression is upregulated. On the other hand, ketamine (KET) acts by antagonizing NMDA receptors on GABAergic interneurons, promoting glutamate release. This glutamate release depolarizes the postsynaptic membrane, allowing Ca2+ entry and increasing intracellular Ca2+ levels, which activate CaM. CaM binds to α-CaMKII, and the active α-CaMKII remains in the cytoplasm, contributing to dendrite growth, neurogenesis, and neuronal connectivity. In the presence of luzindole (LUZ), a non-selective MT1 and MT2 antagonist, nuclear translocation and the increase in the relative amount of CAMKII are blocked. Black continuous arrows depict the common downstream protein activation. The red continuous and dashed arrows indicate protein nuclear translocation. A vertical line head arrow means inhibition of a downstream pathway. A gray dashed rectangle illustrates the general signaling pathway with ketamine in the neuron. And the red dashed rectangle illustrates the specific MT2 receptor signaling pathway
Paper: Enhanced Modulation of CaMKII in Mouse Hippocampus by an Antidepressant-like Dose of Melatonin/Ketamine Combination. Armida Miranda-Riestra, et al. Cells. 2025 Aug;14(15). PMC12345928, F6
Pathway figure: CaMKII participation in the mechanism underlying the antidepressant-like effects of ketamine/melatonin
